kcng4b (ZFIN:ZDB-GENE-130530-634)
GO-CAM causal activity model. Organism: Danio rerio.

Annotated activities:
- kcng4b acts causally upstream of or within establishment or maintenance of neuroblast polarity [mutant phenotype: PMID 27729411]
- kcng4b acts causally upstream of or within ventricular system development [mutant phenotype: PMID 27729411]
- kcng4b acts causally upstream of or within regulation of cell population proliferation [mutant phenotype: PMID 27729411]
- kcng4b has potassium channel regulator activity [direct assay: PMID 27729411]